Hsd3b3 (MGI:MGI:96235)
GO-CAM causal activity model. Organism: Mus musculus.

Other statements:
- Hsd3b3 (located in mitochondrial inner membrane) [PMID 12865426]